MNXR180140: RXN-8369

Reaction: 1,2-di-(9Z,12Z,15Z-octadecatrienoyl)-3-beta-D-galactosyl-sn-glycerol + H2O = 1-(9Z,12Z,15Z-octadecatrienoyl)-2-acyl-3-[beta-D-galactosyl]-sn-glycerol
Not balanced or not checked.
Compounds:
- 1,2-di-(9Z,12Z,15Z-octadecatrienoyl)-3-beta-D-galactosyl-sn-glycerol (MNXM62080; slm:000500548), C45H74O10, charge 0, SMILES CC/C=C\C/C=C\C/C=C\CCCCCCCC(=O)OC[C@H](CO[C@@H]1O[C@H](CO)[C@H](O)[C@H](O)[C@H]1O)OC(=O)CCCCCCC/C=C\C/C=C\C/C=C\CC
- H2O (WATER; mnx:WATER), H2O, charge 0, SMILES [H]O[H]
- 1-(9Z,12Z,15Z-octadecatrienoyl)-2-acyl-3-[beta-D-galactosyl]-sn-glycerol (MNXM9572; chebi:167128), C28H45O10*, charge 0, SMILES [*]C(=O)O[C@H](COC(=O)CCCCCCC/C=C\C/C=C\C/C=C\CC)CO[C@@H]1O[C@H](CO)[C@H](O)[C@H](O)[C@H]1O
EC numbers: 1.14.99.-

The same reaction in each source database:
- ModelSEED rxn32331 (RXN-8369; rxn1355_r): 1-18:3-2-18:2-monogalactosyldiacylglycerol = H2O + 1,2-(9Z,12Z,15Z-octadecatrienoyl)-3-O-beta-D-galactosyl-sn-glycerol
- ModelSEED rxn32332 (RXN-8369; rxn1355_p): 1-18:3-2-18:2-monogalactosyldiacylglycerol = H2O + 1,2-(9Z,12Z,15Z-octadecatrienoyl)-3-O-beta-D-galactosyl-sn-glycerol
